Left side:
- (15S)-hydroperoxy-(5Z,8Z,11Z,13E,17Z)-eicosapentaenoate [(5Z,8Z,11Z,13E,15S,17Z)-15-hydroperoxy-5,8,11,13,17-eicosapentaenoate(1−)]: CHEBI:194369; formula C20H29O4, charge -1; SMILES CC/C=C\C[C@@H](/C=C/C=C\C/C=C\C/C=C\CCCC(=O)[O-])OO
Right side:
- ectocarpin B [ectocarpin B(1−)]: CHEBI:194363; formula C20H27O3, charge -1; SMILES C/C=C/[C@@H]1C[C@@H]2O[C@@H]2[C@H]1/C=C\C/C=C\C/C=C\CCCC(=O)[O-]
- H2O [water]: CHEBI:15377; formula H2O, charge 0; SMILES O
Reaction SMILES (left to right): CC/C=C\C[C@@H](/C=C/C=C\C/C=C\C/C=C\CCCC(=O)[O-])OO>>C/C=C/[C@@H]1C[C@@H]2O[C@@H]2[C@H]1/C=C\C/C=C\C/C=C\CCCC(=O)[O-].[H]O[H]
Status: approved, chemically balanced.

Enzymes curated in Swiss-Prot (1 proteins, 1 organisms):
- Ectocarpus siliculosus (Brown alga) (Conferva siliculosa): HPB, Hydroperoxide bicyclase CYP5164A3, mitochondrial (D8LQS7; physiological direction left-to-right; experimental; PMID:35835431)

Literature: PMID:35835431

These participants make up RHEA:75615: (15S)-hydroperoxy-(5Z,8Z,11Z,13E,17Z)-eicosapentaenoate = ectocarpin B + H2O
